Candidate Homo sapiens genes, from OCR of the figure and alias matching: LTBR, BCR, CD40, RELB, RELA

Caption: NF-κB is a complex signaling cascade that comprises two separate pathways. The canonical pathway (left) is activated via signals through a range of cell surface receptors, most importantly the B-cell receptor (BCR) and CD40. The activation results in the inactivation of IκB, thereby releasing the heterodimers formed by the canonical NF-κB subunits RELA, c-REL and p50 to translocate into the nucleus and to activate transcription of target genes. The alternative pathway (right) is activated by a more limited set of signals, including CD40. Proteasomal degradation of the precursor protein p100 results in the generation of the major heterodimer of the alternative pathway RELB/p52, which can then enter the nucleus and activate transcription of target genes. Only RELA, RELB, and c-REL can drive transcription of target genes due to transactivation domains.
Paper: Unexpected Functions of NFκB during Germinal Center B-Cell Development: Implications for Lymphomagenesis. Ulf Klein, et al. Curr Opin Hematol. ;22(4):379-387. PMC4459530, F1
Pathway figure: Unexpected Functions of NFKB during Germinal Center B-Cell Development: Implications for Lymphomagenesis
